A compound

[Properties]
- Formula: C32H32O14
- Exact mass: 640.1792
- Mol weight: 640.59

The compound described above: Chartreusin
KEGG compound C09181

[Cross-references]
- CAS: 6377-18-0
- PubChem: 11373
- ChEBI: 3580
- KNApSAcK: C00002457
- NIKKAJI: J10.572D
